Propanoate to succinate module

Functional roles, each with the reactions it catalyses.

Methylisocitrate lyase (EC 4.1.3.30)
  rxn00289: Methylisocitrate <=> Pyruvate + Succinate
Propionate--CoA ligase (EC 6.2.1.17)
  rxn00669: ATP + CoA + Propionate <=> ADP + Phosphate + Propionyl-CoA
  rxn00674: ATP + CoA + Propionate <=> PPi + AMP + Propionyl-CoA
2-methylcitrate synthase (EC 2.3.3.5)
  rxn00679: CoA + H+ + 2-Methylcitrate <=> H2O + Oxaloacetate + Propionyl-CoA
2-methylisocitrate dehydratase (EC 4.2.1.99)
  rxn00973: Citrate <=> Isocitrate
  rxn00974: Citrate <=> H2O + cis-Aconitate
  rxn01388: Isocitrate <=> H2O + cis-Aconitate
  rxn03061: Methylisocitrate <=> H2O + cis-2-Methylaconitate
2-methylcitrate dehydratase (EC 4.2.1.79)
  rxn03060: 2-Methylcitrate <=> H2O + cis-2-Methylaconitate
2-methylcitrate dehydratase FeS dependent (EC 4.2.1.79)
  rxn03060: 2-Methylcitrate <=> H2O + cis-2-Methylaconitate

Class: Experimental Subsystems